Candidate Homo sapiens genes, from OCR of the figure and alias matching: ATF3, ATF2, CREB5, CREM, CREB3, ESR1, CCL2, CREB1, SERPINB2, PLAUR, PPARG, CERS4, ATF1, CREB3L2, CREB3L3, RAMP3, KRT20, LUM, CREB3L4, FOS, CREB3L1, FAM53B, TP63

Caption: Top two networks (A and B) identified by Ingenuity Pathway Analysis as overrepresented within the list of 245 genes (P < 0.005) dysregulated in human IAPP transgenic (HIP) vs. wild-type (WT) rats. Symbols in shades of green or red denote up- and downregulated transcripts, respectively. Symbols in gray are not significantly differentially expressed in this data set, but known to be part of the pathway or network. Solid lines denote direct interaction and dotted lines indirect interaction, such as an alteration in expression levels, or posttranslational modification.
Paper: In the setting of β-cell stress, the pancreatic duct gland transcriptome shows characteristics of an activated regenerative response. Alexandra E. Butler, et al. Am J Physiol Gastrointest Liver Physiol. 2018 Nov 1;315(5):G848-G854. PMC6293255, Fig. 5
Pathway figure: Top two networks (A and B) identified by Ingenuity Pathway Analysis as overrepresented within the list of 245 genes (P < 0.005) dysregulated in human IAPP transgenic (HIP) vs
